Reduced, Maturation inducing steroid receptor signalling, oocyte leads to Upregulated, Spindle assembly checkpoint protein Mad2-oocyte
Key event relationship 698, AOP-Wiki
Upstream event: Reduced, Maturation inducing steroid receptor signalling, oocyte
Downstream event: Upregulated, Spindle assembly checkpoint protein Mad2-oocyte

Part of:
- Cyclooxygenase inhibition leading to reproductive dysfunction via interference with spindle assembly checkpoint (AOP 103)